Causal activity model. Organism: Danio rerio.

1. activity of mcu [mutant phenotype: PMID 32994451]
   is causally upstream of or within step 2 (calcium import into the mitochondrion) [mutant phenotype: PMID 32994451]
2. calcium import into the mitochondrion
   occurs in: retinal cone cell [PMID 32994451]

Gene products: mcu

Model: calcium import into mitochondria enabled by mcu Drer